Organism: Homo sapiens
EC: 3.5.3.15
Location: Cytoplasmic; Cytoplasm
General function: Involved in protein-arginine deiminase activity
Specific function: Catalyzes the deimination of arginine residues of proteins (By similarity).
Domains: PAD (PF03068), PAD_M (PF08527), PAD_N (PF08526)

Reactions
Protein L-arginine + Water = protein L-citrulline + Ammonia (experimental data)

Associated metabolites
Calcium; Citrulline (PMID 15150696); Ammonia; Water

Gene Ontology
Biological process: peptidyl-citrulline biosynthetic process from peptidyl-arginine
Cellular component: cytoplasm
Component: cytoplasm; intracellular part; cell part
Function: calcium ion binding; hydrolase activity, acting on carbon-nitrogen (but not peptide) bonds, in linear amidines; protein-arginine deiminase activity; cation binding; ion binding; hydrolase activity, acting on carbon-nitrogen (but not peptide) bonds; hydrolase activity; catalytic activity; binding; metal ion binding
Molecular function: calcium ion binding; protein-arginine deiminase activity
Process: metabolic process; metabolism; macromolecule metabolic process; macromolecule modification; protein modification process; peptidyl-amino acid modification; macromolecule metabolism; physiological process; protein modification; peptidyl-arginine modification; peptidyl-citrulline biosynthetic process from peptidyl-arginine; biopolymer modification; biopolymer metabolism

References
PMID 15489334, PMID 16710414, PMID 15087120, PMID 12416996, PMID 12477932

Protein: Protein-arginine deiminase type-1 (gene PADI1, UniProt Q9ULC6, HMDBP00687, locus 1p36.13); also called Peptidylarginine deiminase I, Protein-arginine deiminase type I